Organism: Thermotoga maritima (strain ATCC 43589 / DSM 3109 / JCM 10099 / NBRC 100826 / MSB8)

Member: Glycogen synthase, gene glgA (TM_0895), UniProt Q9WZZ7, EC 2.4.1.21
  [(1->4)-alpha-D-glucosyl](n) + ADP-alpha-D-glucose = [(1->4)-alpha-D-glucosyl](n+1) + ADP + H(+) [RHEA:18189]
  Function: Synthesizes alpha-1,4-glucan chains using ADP-glucose.
  Evidence for the pathway: by sequence model
Member: Glucose-1-phosphate adenylyltransferase, gene glgC (TM_0240), UniProt Q9WY82, EC 2.7.7.27
  alpha-D-glucose 1-phosphate + ATP + H(+) = ADP-alpha-D-glucose + diphosphate [RHEA:12120]
  Function: Involved in the biosynthesis of ADP-glucose, a building block required for the elongation reactions to produce glycogen. Catalyzes the reaction between ATP and alpha-D-glucose 1-phosphate (G1P) to produce pyrophosphate and ADP-Glc.
  Evidence for the pathway: by sequence model

Pathway: glycogen biosynthesis (glycan biosynthesis) in Thermotoga maritima (strain ATCC 43589 / DSM 3109 / JCM 10099 / NBRC 100826 / MSB8).
